# molybdopterin adenylyltransferase
KEGG ortholog K03831
Symbol: mogA
EC: 2.7.7.75

## Reactions catalysed
ATP + Molybdopterin <=> Diphosphate + Adenylated molybdopterin (R09726)

## Pathways
Folate biosynthesis (map00790)
Metabolic pathways (map01100)
Biosynthesis of cofactors (map01240)
Sulfur relay system (map04122)

## Modules
Molybdenum cofactor biosynthesis, GTP => molybdenum cofactor (M00880)

## Functional classification
Enzymes > 2. Transferases > 2.7  Transferring phosphorus-containing groups > 2.7.7  Nucleotidyltransferases > 2.7.7.75  molybdopterin adenylyltransferase

## Genes in model organisms
Escherichia coli K-12 MG1655: mog

## Cross-references
COG: COG0521
GO: 0061598

## References
Nichols JD and Rajagopalan KV. In vitro molybdenum ligation to molybdopterin using purified components. J Biol Chem 280:7817-22 (2005) doi:10.1074/jbc.M413783200
